MNXR176679: beta-carotene-isomerooxygenase

Reaction: 2 NADH + all-trans-beta-carotene + 2 H(+) + 2 O2 = 11-cis-retinal + all-trans-retinal + 2 NAD(+) + 2 H2O
Mass and charge balanced.
Compounds:
- NADH (MNXM10; chebi:57945), C21H27N7O14P2, charge -2, SMILES NC(=O)C1=CN([C@@H]2O[C@H](COP(=O)([O-])OP(=O)([O-])OC[C@H]3O[C@@H](N4C=NC5=C4N=CN=C5N)[C@H](O)[C@@H]3O)[C@@H](O)[C@H]2O)C=CC1
- all-trans-beta-carotene (MNXM1108250; chebi:17579), C40H56, charge 0, SMILES CC1=C(/C=C/C(C)=C/C=C/C(C)=C/C=C/C=C(C)/C=C/C=C(C)/C=C/C2=C(C)CCCC2(C)C)C(C)(C)CCC1
- H(+) (MNXM1; mnx:PROTON), H, charge 1, SMILES [H+]
- O2 (MNXM735438; chebi:15379), O2, charge 0, SMILES O=O
- 11-cis-retinal (MNXM1364166; chebi:16066), C20H28O, charge 0, SMILES CC1=C(/C=C/C(C)=C/C=C\C(C)=C\C=O)C(C)(C)CCC1
- all-trans-retinal (MNXM1364167; chebi:17898), C20H28O, charge 0, SMILES CC1=C(/C=C/C(C)=C/C=C/C(C)=C/C=O)C(C)(C)CCC1
- NAD(+) (MNXM8; chebi:57540), C21H26N7O14P2, charge -1, SMILES NC(=O)C1=CC=C[N+]([C@@H]2O[C@H](COP(=O)([O-])OP(=O)([O-])OC[C@H]3O[C@@H](N4C=NC5=C4N=CN=C5N)[C@H](O)[C@@H]3O)[C@@H](O)[C@H]2O)=C1
- H2O (WATER; mnx:WATER), H2O, charge 0, SMILES [H]O[H]
EC numbers: 1.14.13.-

The same reaction in each source database:
- ModelSEED rxn23621 (beta-carotene-isomerooxygenase; RXN-13364.c): 2 NADH + 2 O2 + 2 H+ + beta-Carotene = 2 H2O + 2 NAD + Retinal + 11-cis-Retinal
